altertoxin II
Cricetulus griseus, Comparative Toxicogenomics Database, MeSH C050234

Altertoxin II results in increased mutagenesis of gene:
- HPRT1 (PMID 22902351)
